Imidazoles
Canis lupus familiaris, Comparative Toxicogenomics Database, MeSH D007093

Imidazoles results in decreased activity of protein alternative form:
- NR1I3 (PMID 21778469)

Interactions in context:
- artemisinin inhibits the reaction [Imidazoles results in decreased activity of NR1I3 protein alternative form] (PMID 21778469)
- Imidazoles inhibits the reaction [artemisinin results in increased activity of NR1I3 protein mutant form] (PMID 21778469)
